Curated chemical-gene interactions, Comparative Toxicogenomics Database (part 97 of 110)
Organism: Homo sapiens

- [NOG protein co-treated with Valproic Acid co-treated with the compound co-treated with 4-(5-benzo(1,3)dioxol-5-yl-4-pyridin-2-yl-1H-imidazol-2-yl)benzamide] results in decreased expression of PLEKHM3 mRNA (PMID 27188386)
- [NOG protein co-treated with Valproic Acid co-treated with the compound co-treated with 4-(5-benzo(1,3)dioxol-5-yl-4-pyridin-2-yl-1H-imidazol-2-yl)benzamide] results in decreased expression of PLPP4 mRNA (PMID 27188386)
- [NOG protein co-treated with Valproic Acid co-treated with the compound co-treated with 4-(5-benzo(1,3)dioxol-5-yl-4-pyridin-2-yl-1H-imidazol-2-yl)benzamide] results in decreased expression of PLPP5 mRNA (PMID 27188386)
- [NOG protein co-treated with Valproic Acid co-treated with the compound co-treated with 4-(5-benzo(1,3)dioxol-5-yl-4-pyridin-2-yl-1H-imidazol-2-yl)benzamide] results in decreased expression of PLPP7 mRNA (PMID 27188386)
- [NOG protein co-treated with Valproic Acid co-treated with the compound co-treated with 4-(5-benzo(1,3)dioxol-5-yl-4-pyridin-2-yl-1H-imidazol-2-yl)benzamide] results in decreased expression of PLXDC2 mRNA (PMID 27188386)
- [NOG protein co-treated with Valproic Acid co-treated with the compound co-treated with 4-(5-benzo(1,3)dioxol-5-yl-4-pyridin-2-yl-1H-imidazol-2-yl)benzamide] results in decreased expression of PLXNC1 mRNA (PMID 27188386)
- [NOG protein co-treated with Valproic Acid co-treated with the compound co-treated with 4-(5-benzo(1,3)dioxol-5-yl-4-pyridin-2-yl-1H-imidazol-2-yl)benzamide] results in decreased expression of PMS1 mRNA (PMID 27188386)
- [NOG protein co-treated with Valproic Acid co-treated with the compound co-treated with 4-(5-benzo(1,3)dioxol-5-yl-4-pyridin-2-yl-1H-imidazol-2-yl)benzamide] results in decreased expression of PMS2P2 mRNA (PMID 27188386)
- [NOG protein co-treated with Valproic Acid co-treated with the compound co-treated with 4-(5-benzo(1,3)dioxol-5-yl-4-pyridin-2-yl-1H-imidazol-2-yl)benzamide] results in decreased expression of PNCK mRNA (PMID 27188386)
- [NOG protein co-treated with Valproic Acid co-treated with the compound co-treated with 4-(5-benzo(1,3)dioxol-5-yl-4-pyridin-2-yl-1H-imidazol-2-yl)benzamide] results in decreased expression of PNISR mRNA (PMID 27188386)
- [NOG protein co-treated with Valproic Acid co-treated with the compound co-treated with 4-(5-benzo(1,3)dioxol-5-yl-4-pyridin-2-yl-1H-imidazol-2-yl)benzamide] results in decreased expression of PNMA8A mRNA (PMID 27188386)
- [NOG protein co-treated with Valproic Acid co-treated with the compound co-treated with 4-(5-benzo(1,3)dioxol-5-yl-4-pyridin-2-yl-1H-imidazol-2-yl)benzamide] results in decreased expression of PNN mRNA (PMID 27188386)
- [NOG protein co-treated with Valproic Acid co-treated with the compound co-treated with 4-(5-benzo(1,3)dioxol-5-yl-4-pyridin-2-yl-1H-imidazol-2-yl)benzamide] results in decreased expression of POFUT2 mRNA (PMID 27188386)
- [NOG protein co-treated with Valproic Acid co-treated with the compound co-treated with 4-(5-benzo(1,3)dioxol-5-yl-4-pyridin-2-yl-1H-imidazol-2-yl)benzamide] results in decreased expression of POGZ mRNA (PMID 27188386)
- [NOG protein co-treated with Valproic Acid co-treated with the compound co-treated with 4-(5-benzo(1,3)dioxol-5-yl-4-pyridin-2-yl-1H-imidazol-2-yl)benzamide] results in decreased expression of POU2F1 mRNA (PMID 27188386)
- [NOG protein co-treated with Valproic Acid co-treated with the compound co-treated with 4-(5-benzo(1,3)dioxol-5-yl-4-pyridin-2-yl-1H-imidazol-2-yl)benzamide] results in decreased expression of POU3F1 mRNA (PMID 27188386)
- [NOG protein co-treated with Valproic Acid co-treated with the compound co-treated with 4-(5-benzo(1,3)dioxol-5-yl-4-pyridin-2-yl-1H-imidazol-2-yl)benzamide] results in decreased expression of POU4F1 mRNA (PMID 27188386)
- [NOG protein co-treated with Valproic Acid co-treated with the compound co-treated with 4-(5-benzo(1,3)dioxol-5-yl-4-pyridin-2-yl-1H-imidazol-2-yl)benzamide] results in decreased expression of PPFIA4 mRNA (PMID 27188386)
- [NOG protein co-treated with Valproic Acid co-treated with the compound co-treated with 4-(5-benzo(1,3)dioxol-5-yl-4-pyridin-2-yl-1H-imidazol-2-yl)benzamide] results in decreased expression of PPIE mRNA (PMID 27188386)
- [NOG protein co-treated with Valproic Acid co-treated with the compound co-treated with 4-(5-benzo(1,3)dioxol-5-yl-4-pyridin-2-yl-1H-imidazol-2-yl)benzamide] results in decreased expression of PPIL6 mRNA (PMID 27188386)
- [NOG protein co-treated with Valproic Acid co-treated with the compound co-treated with 4-(5-benzo(1,3)dioxol-5-yl-4-pyridin-2-yl-1H-imidazol-2-yl)benzamide] results in decreased expression of PPM1A mRNA (PMID 27188386)
- [NOG protein co-treated with Valproic Acid co-treated with the compound co-treated with 4-(5-benzo(1,3)dioxol-5-yl-4-pyridin-2-yl-1H-imidazol-2-yl)benzamide] results in decreased expression of PPOX mRNA (PMID 27188386)
- [NOG protein co-treated with Valproic Acid co-treated with the compound co-treated with 4-(5-benzo(1,3)dioxol-5-yl-4-pyridin-2-yl-1H-imidazol-2-yl)benzamide] results in decreased expression of PPP1R17 mRNA (PMID 27188386)
- [NOG protein co-treated with Valproic Acid co-treated with the compound co-treated with 4-(5-benzo(1,3)dioxol-5-yl-4-pyridin-2-yl-1H-imidazol-2-yl)benzamide] results in decreased expression of PPP1R3E mRNA (PMID 27188386)
- [NOG protein co-treated with Valproic Acid co-treated with the compound co-treated with 4-(5-benzo(1,3)dioxol-5-yl-4-pyridin-2-yl-1H-imidazol-2-yl)benzamide] results in decreased expression of PPP1R9A mRNA (PMID 27188386)
- [NOG protein co-treated with Valproic Acid co-treated with the compound co-treated with 4-(5-benzo(1,3)dioxol-5-yl-4-pyridin-2-yl-1H-imidazol-2-yl)benzamide] results in decreased expression of PPP2R5E mRNA (PMID 27188386)
- [NOG protein co-treated with Valproic Acid co-treated with the compound co-treated with 4-(5-benzo(1,3)dioxol-5-yl-4-pyridin-2-yl-1H-imidazol-2-yl)benzamide] results in decreased expression of PPP4R2 mRNA (PMID 27188386)
- [NOG protein co-treated with Valproic Acid co-treated with the compound co-treated with 4-(5-benzo(1,3)dioxol-5-yl-4-pyridin-2-yl-1H-imidazol-2-yl)benzamide] results in decreased expression of PPP5D1P mRNA (PMID 27188386)
- [NOG protein co-treated with Valproic Acid co-treated with the compound co-treated with 4-(5-benzo(1,3)dioxol-5-yl-4-pyridin-2-yl-1H-imidazol-2-yl)benzamide] results in decreased expression of PRDM16 mRNA (PMID 27188386)
- [NOG protein co-treated with Valproic Acid co-treated with the compound co-treated with 4-(5-benzo(1,3)dioxol-5-yl-4-pyridin-2-yl-1H-imidazol-2-yl)benzamide] results in decreased expression of PRELID3A mRNA (PMID 27188386)
- [NOG protein co-treated with Valproic Acid co-treated with the compound co-treated with 4-(5-benzo(1,3)dioxol-5-yl-4-pyridin-2-yl-1H-imidazol-2-yl)benzamide] results in decreased expression of PRKACB mRNA (PMID 27188386)
- [NOG protein co-treated with Valproic Acid co-treated with the compound co-treated with 4-(5-benzo(1,3)dioxol-5-yl-4-pyridin-2-yl-1H-imidazol-2-yl)benzamide] results in decreased expression of PRMT1 mRNA (PMID 27188386)
- [NOG protein co-treated with Valproic Acid co-treated with the compound co-treated with 4-(5-benzo(1,3)dioxol-5-yl-4-pyridin-2-yl-1H-imidazol-2-yl)benzamide] results in decreased expression of PROCA1 mRNA (PMID 27188386)
- [NOG protein co-treated with Valproic Acid co-treated with the compound co-treated with 4-(5-benzo(1,3)dioxol-5-yl-4-pyridin-2-yl-1H-imidazol-2-yl)benzamide] results in decreased expression of PROK2 mRNA (PMID 27188386)
- [NOG protein co-treated with Valproic Acid co-treated with the compound co-treated with 4-(5-benzo(1,3)dioxol-5-yl-4-pyridin-2-yl-1H-imidazol-2-yl)benzamide] results in decreased expression of PRORSD1P mRNA (PMID 27188386)
- [NOG protein co-treated with Valproic Acid co-treated with the compound co-treated with 4-(5-benzo(1,3)dioxol-5-yl-4-pyridin-2-yl-1H-imidazol-2-yl)benzamide] results in decreased expression of PRR14L mRNA (PMID 27188386)
- [NOG protein co-treated with Valproic Acid co-treated with the compound co-treated with 4-(5-benzo(1,3)dioxol-5-yl-4-pyridin-2-yl-1H-imidazol-2-yl)benzamide] results in decreased expression of PRRG3 mRNA (PMID 27188386)
- [NOG protein co-treated with Valproic Acid co-treated with the compound co-treated with 4-(5-benzo(1,3)dioxol-5-yl-4-pyridin-2-yl-1H-imidazol-2-yl)benzamide] results in decreased expression of PRRT1 mRNA (PMID 27188386)
- [NOG protein co-treated with Valproic Acid co-treated with the compound co-treated with 4-(5-benzo(1,3)dioxol-5-yl-4-pyridin-2-yl-1H-imidazol-2-yl)benzamide] results in decreased expression of PRSS23 mRNA (PMID 27188386)
- [NOG protein co-treated with Valproic Acid co-treated with the compound co-treated with 4-(5-benzo(1,3)dioxol-5-yl-4-pyridin-2-yl-1H-imidazol-2-yl)benzamide] results in decreased expression of PRUNE2 mRNA (PMID 27188386)
- [NOG protein co-treated with Valproic Acid co-treated with the compound co-treated with 4-(5-benzo(1,3)dioxol-5-yl-4-pyridin-2-yl-1H-imidazol-2-yl)benzamide] results in decreased expression of PRXL2A mRNA (PMID 27188386)
- [NOG protein co-treated with Valproic Acid co-treated with the compound co-treated with 4-(5-benzo(1,3)dioxol-5-yl-4-pyridin-2-yl-1H-imidazol-2-yl)benzamide] results in decreased expression of PSMA3-AS1 mRNA (PMID 27188386)
- [NOG protein co-treated with Valproic Acid co-treated with the compound co-treated with 4-(5-benzo(1,3)dioxol-5-yl-4-pyridin-2-yl-1H-imidazol-2-yl)benzamide] results in decreased expression of PSMD11 mRNA (PMID 27188386)
- [NOG protein co-treated with Valproic Acid co-treated with the compound co-treated with 4-(5-benzo(1,3)dioxol-5-yl-4-pyridin-2-yl-1H-imidazol-2-yl)benzamide] results in decreased expression of PSTK mRNA (PMID 27188386)
- [NOG protein co-treated with Valproic Acid co-treated with the compound co-treated with 4-(5-benzo(1,3)dioxol-5-yl-4-pyridin-2-yl-1H-imidazol-2-yl)benzamide] results in decreased expression of PTBP1 mRNA (PMID 27188386)
- [NOG protein co-treated with Valproic Acid co-treated with the compound co-treated with 4-(5-benzo(1,3)dioxol-5-yl-4-pyridin-2-yl-1H-imidazol-2-yl)benzamide] results in decreased expression of PTCH1 mRNA (PMID 27188386)
- [NOG protein co-treated with Valproic Acid co-treated with the compound co-treated with 4-(5-benzo(1,3)dioxol-5-yl-4-pyridin-2-yl-1H-imidazol-2-yl)benzamide] results in decreased expression of PTGIS mRNA (PMID 27188386)
- [NOG protein co-treated with Valproic Acid co-treated with the compound co-treated with 4-(5-benzo(1,3)dioxol-5-yl-4-pyridin-2-yl-1H-imidazol-2-yl)benzamide] results in decreased expression of PTGR2 mRNA (PMID 27188386)
- [NOG protein co-treated with Valproic Acid co-treated with the compound co-treated with 4-(5-benzo(1,3)dioxol-5-yl-4-pyridin-2-yl-1H-imidazol-2-yl)benzamide] results in decreased expression of PTGR3 mRNA (PMID 27188386)
- [NOG protein co-treated with Valproic Acid co-treated with the compound co-treated with 4-(5-benzo(1,3)dioxol-5-yl-4-pyridin-2-yl-1H-imidazol-2-yl)benzamide] results in decreased expression of PTK2 mRNA (PMID 27188386)
- [NOG protein co-treated with Valproic Acid co-treated with the compound co-treated with 4-(5-benzo(1,3)dioxol-5-yl-4-pyridin-2-yl-1H-imidazol-2-yl)benzamide] results in decreased expression of PTP4A3 mRNA (PMID 27188386)
- [NOG protein co-treated with Valproic Acid co-treated with the compound co-treated with 4-(5-benzo(1,3)dioxol-5-yl-4-pyridin-2-yl-1H-imidazol-2-yl)benzamide] results in decreased expression of PTPN13 mRNA (PMID 27188386)
- [NOG protein co-treated with Valproic Acid co-treated with the compound co-treated with 4-(5-benzo(1,3)dioxol-5-yl-4-pyridin-2-yl-1H-imidazol-2-yl)benzamide] results in decreased expression of PTPN21 mRNA (PMID 27188386)
- [NOG protein co-treated with Valproic Acid co-treated with the compound co-treated with 4-(5-benzo(1,3)dioxol-5-yl-4-pyridin-2-yl-1H-imidazol-2-yl)benzamide] results in decreased expression of PTPN5 mRNA (PMID 27188386)
- [NOG protein co-treated with Valproic Acid co-treated with the compound co-treated with 4-(5-benzo(1,3)dioxol-5-yl-4-pyridin-2-yl-1H-imidazol-2-yl)benzamide] results in decreased expression of PTPRD mRNA (PMID 27188386)
- [NOG protein co-treated with Valproic Acid co-treated with the compound co-treated with 4-(5-benzo(1,3)dioxol-5-yl-4-pyridin-2-yl-1H-imidazol-2-yl)benzamide] results in decreased expression of PTPRJ mRNA (PMID 27188386)
- [NOG protein co-treated with Valproic Acid co-treated with the compound co-treated with 4-(5-benzo(1,3)dioxol-5-yl-4-pyridin-2-yl-1H-imidazol-2-yl)benzamide] results in decreased expression of PTPRN2 mRNA (PMID 27188386)
- [NOG protein co-treated with Valproic Acid co-treated with the compound co-treated with 4-(5-benzo(1,3)dioxol-5-yl-4-pyridin-2-yl-1H-imidazol-2-yl)benzamide] results in decreased expression of PTPRS mRNA (PMID 27188386)
- [NOG protein co-treated with Valproic Acid co-treated with the compound co-treated with 4-(5-benzo(1,3)dioxol-5-yl-4-pyridin-2-yl-1H-imidazol-2-yl)benzamide] results in decreased expression of PTPRZ1 mRNA (PMID 27188386)
- [NOG protein co-treated with Valproic Acid co-treated with the compound co-treated with 4-(5-benzo(1,3)dioxol-5-yl-4-pyridin-2-yl-1H-imidazol-2-yl)benzamide] results in decreased expression of PTX3 mRNA (PMID 27188386)
- [NOG protein co-treated with Valproic Acid co-treated with the compound co-treated with 4-(5-benzo(1,3)dioxol-5-yl-4-pyridin-2-yl-1H-imidazol-2-yl)benzamide] results in decreased expression of PURG mRNA (PMID 27188386)
- [NOG protein co-treated with Valproic Acid co-treated with the compound co-treated with 4-(5-benzo(1,3)dioxol-5-yl-4-pyridin-2-yl-1H-imidazol-2-yl)benzamide] results in decreased expression of PWWP3A mRNA (PMID 27188386)
- [NOG protein co-treated with Valproic Acid co-treated with the compound co-treated with 4-(5-benzo(1,3)dioxol-5-yl-4-pyridin-2-yl-1H-imidazol-2-yl)benzamide] results in decreased expression of PYCR2 mRNA (PMID 27188386)
- [NOG protein co-treated with Valproic Acid co-treated with the compound co-treated with 4-(5-benzo(1,3)dioxol-5-yl-4-pyridin-2-yl-1H-imidazol-2-yl)benzamide] results in decreased expression of R3HDM2 mRNA (PMID 27188386)
- [NOG protein co-treated with Valproic Acid co-treated with the compound co-treated with 4-(5-benzo(1,3)dioxol-5-yl-4-pyridin-2-yl-1H-imidazol-2-yl)benzamide] results in decreased expression of RAB11FIP3 mRNA (PMID 27188386)
- [NOG protein co-treated with Valproic Acid co-treated with the compound co-treated with 4-(5-benzo(1,3)dioxol-5-yl-4-pyridin-2-yl-1H-imidazol-2-yl)benzamide] results in decreased expression of RAB18 mRNA (PMID 27188386)
- [NOG protein co-treated with Valproic Acid co-treated with the compound co-treated with 4-(5-benzo(1,3)dioxol-5-yl-4-pyridin-2-yl-1H-imidazol-2-yl)benzamide] results in decreased expression of RAB33A mRNA (PMID 27188386)
- [NOG protein co-treated with Valproic Acid co-treated with the compound co-treated with 4-(5-benzo(1,3)dioxol-5-yl-4-pyridin-2-yl-1H-imidazol-2-yl)benzamide] results in decreased expression of RABGEF1 mRNA (PMID 27188386)
- [NOG protein co-treated with Valproic Acid co-treated with the compound co-treated with 4-(5-benzo(1,3)dioxol-5-yl-4-pyridin-2-yl-1H-imidazol-2-yl)benzamide] results in decreased expression of RAD54B mRNA (PMID 27188386)
- [NOG protein co-treated with Valproic Acid co-treated with the compound co-treated with 4-(5-benzo(1,3)dioxol-5-yl-4-pyridin-2-yl-1H-imidazol-2-yl)benzamide] results in decreased expression of RANBP17 mRNA (PMID 27188386)
- [NOG protein co-treated with Valproic Acid co-treated with the compound co-treated with 4-(5-benzo(1,3)dioxol-5-yl-4-pyridin-2-yl-1H-imidazol-2-yl)benzamide] results in decreased expression of RARRES1 mRNA (PMID 27188386)
- [NOG protein co-treated with Valproic Acid co-treated with the compound co-treated with 4-(5-benzo(1,3)dioxol-5-yl-4-pyridin-2-yl-1H-imidazol-2-yl)benzamide] results in decreased expression of RASA2 mRNA (PMID 27188386)
- [NOG protein co-treated with Valproic Acid co-treated with the compound co-treated with 4-(5-benzo(1,3)dioxol-5-yl-4-pyridin-2-yl-1H-imidazol-2-yl)benzamide] results in decreased expression of RASD1 mRNA (PMID 27188386)
- [NOG protein co-treated with Valproic Acid co-treated with the compound co-treated with 4-(5-benzo(1,3)dioxol-5-yl-4-pyridin-2-yl-1H-imidazol-2-yl)benzamide] results in decreased expression of RASSF10 mRNA (PMID 27188386)
- [NOG protein co-treated with Valproic Acid co-treated with the compound co-treated with 4-(5-benzo(1,3)dioxol-5-yl-4-pyridin-2-yl-1H-imidazol-2-yl)benzamide] results in decreased expression of RAX mRNA (PMID 27188386)
- [NOG protein co-treated with Valproic Acid co-treated with the compound co-treated with 4-(5-benzo(1,3)dioxol-5-yl-4-pyridin-2-yl-1H-imidazol-2-yl)benzamide] results in decreased expression of RB1-DT mRNA (PMID 27188386)
- [NOG protein co-treated with Valproic Acid co-treated with the compound co-treated with 4-(5-benzo(1,3)dioxol-5-yl-4-pyridin-2-yl-1H-imidazol-2-yl)benzamide] results in decreased expression of RBAK mRNA (PMID 27188386)
- [NOG protein co-treated with Valproic Acid co-treated with the compound co-treated with 4-(5-benzo(1,3)dioxol-5-yl-4-pyridin-2-yl-1H-imidazol-2-yl)benzamide] results in decreased expression of RBBP4 mRNA (PMID 27188386)
- [NOG protein co-treated with Valproic Acid co-treated with the compound co-treated with 4-(5-benzo(1,3)dioxol-5-yl-4-pyridin-2-yl-1H-imidazol-2-yl)benzamide] results in decreased expression of RBM12B mRNA (PMID 27188386)
- [NOG protein co-treated with Valproic Acid co-treated with the compound co-treated with 4-(5-benzo(1,3)dioxol-5-yl-4-pyridin-2-yl-1H-imidazol-2-yl)benzamide] results in decreased expression of RBM12 mRNA (PMID 27188386)
- [NOG protein co-treated with Valproic Acid co-treated with the compound co-treated with 4-(5-benzo(1,3)dioxol-5-yl-4-pyridin-2-yl-1H-imidazol-2-yl)benzamide] results in decreased expression of RBM24 mRNA (PMID 27188386)
- [NOG protein co-treated with Valproic Acid co-treated with the compound co-treated with 4-(5-benzo(1,3)dioxol-5-yl-4-pyridin-2-yl-1H-imidazol-2-yl)benzamide] results in decreased expression of RBM25 mRNA (PMID 27188386)
- [NOG protein co-treated with Valproic Acid co-treated with the compound co-treated with 4-(5-benzo(1,3)dioxol-5-yl-4-pyridin-2-yl-1H-imidazol-2-yl)benzamide] results in decreased expression of RBM26 mRNA (PMID 27188386)
- [NOG protein co-treated with Valproic Acid co-treated with the compound co-treated with 4-(5-benzo(1,3)dioxol-5-yl-4-pyridin-2-yl-1H-imidazol-2-yl)benzamide] results in decreased expression of RBM8A mRNA (PMID 27188386)
- [NOG protein co-treated with Valproic Acid co-treated with the compound co-treated with 4-(5-benzo(1,3)dioxol-5-yl-4-pyridin-2-yl-1H-imidazol-2-yl)benzamide] results in decreased expression of RCBTB2 mRNA (PMID 27188386)
- [NOG protein co-treated with Valproic Acid co-treated with the compound co-treated with 4-(5-benzo(1,3)dioxol-5-yl-4-pyridin-2-yl-1H-imidazol-2-yl)benzamide] results in decreased expression of RCOR2 mRNA (PMID 27188386)
- [NOG protein co-treated with Valproic Acid co-treated with the compound co-treated with 4-(5-benzo(1,3)dioxol-5-yl-4-pyridin-2-yl-1H-imidazol-2-yl)benzamide] results in decreased expression of RDM1 mRNA (PMID 27188386)
- [NOG protein co-treated with Valproic Acid co-treated with the compound co-treated with 4-(5-benzo(1,3)dioxol-5-yl-4-pyridin-2-yl-1H-imidazol-2-yl)benzamide] results in decreased expression of RELB mRNA (PMID 27188386)
- [NOG protein co-treated with Valproic Acid co-treated with the compound co-treated with 4-(5-benzo(1,3)dioxol-5-yl-4-pyridin-2-yl-1H-imidazol-2-yl)benzamide] results in decreased expression of RERE mRNA (PMID 27188386)
- [NOG protein co-treated with Valproic Acid co-treated with the compound co-treated with 4-(5-benzo(1,3)dioxol-5-yl-4-pyridin-2-yl-1H-imidazol-2-yl)benzamide] results in decreased expression of REXO6P mRNA (PMID 27188386)
- [NOG protein co-treated with Valproic Acid co-treated with the compound co-treated with 4-(5-benzo(1,3)dioxol-5-yl-4-pyridin-2-yl-1H-imidazol-2-yl)benzamide] results in decreased expression of RFFL mRNA (PMID 27188386)
- [NOG protein co-treated with Valproic Acid co-treated with the compound co-treated with 4-(5-benzo(1,3)dioxol-5-yl-4-pyridin-2-yl-1H-imidazol-2-yl)benzamide] results in decreased expression of RFPL2 mRNA (PMID 27188386)
- [NOG protein co-treated with Valproic Acid co-treated with the compound co-treated with 4-(5-benzo(1,3)dioxol-5-yl-4-pyridin-2-yl-1H-imidazol-2-yl)benzamide] results in decreased expression of RFPL3 mRNA (PMID 27188386)
- [NOG protein co-treated with Valproic Acid co-treated with the compound co-treated with 4-(5-benzo(1,3)dioxol-5-yl-4-pyridin-2-yl-1H-imidazol-2-yl)benzamide] results in decreased expression of RFPL3S mRNA (PMID 27188386)
- [NOG protein co-treated with Valproic Acid co-treated with the compound co-treated with 4-(5-benzo(1,3)dioxol-5-yl-4-pyridin-2-yl-1H-imidazol-2-yl)benzamide] results in decreased expression of RFX3 mRNA (PMID 27188386)
- [NOG protein co-treated with Valproic Acid co-treated with the compound co-treated with 4-(5-benzo(1,3)dioxol-5-yl-4-pyridin-2-yl-1H-imidazol-2-yl)benzamide] results in decreased expression of RGMA mRNA (PMID 27188386)
- [NOG protein co-treated with Valproic Acid co-treated with the compound co-treated with 4-(5-benzo(1,3)dioxol-5-yl-4-pyridin-2-yl-1H-imidazol-2-yl)benzamide] results in decreased expression of RHNO1 mRNA (PMID 27188386)
- [NOG protein co-treated with Valproic Acid co-treated with the compound co-treated with 4-(5-benzo(1,3)dioxol-5-yl-4-pyridin-2-yl-1H-imidazol-2-yl)benzamide] results in decreased expression of RHOBTB1 mRNA (PMID 27188386)
- [NOG protein co-treated with Valproic Acid co-treated with the compound co-treated with 4-(5-benzo(1,3)dioxol-5-yl-4-pyridin-2-yl-1H-imidazol-2-yl)benzamide] results in decreased expression of RHOU mRNA (PMID 27188386)
- [NOG protein co-treated with Valproic Acid co-treated with the compound co-treated with 4-(5-benzo(1,3)dioxol-5-yl-4-pyridin-2-yl-1H-imidazol-2-yl)benzamide] results in decreased expression of RIMKLB mRNA (PMID 27188386)
- [NOG protein co-treated with Valproic Acid co-treated with the compound co-treated with 4-(5-benzo(1,3)dioxol-5-yl-4-pyridin-2-yl-1H-imidazol-2-yl)benzamide] results in decreased expression of RIPPLY1 mRNA (PMID 27188386)
- [NOG protein co-treated with Valproic Acid co-treated with the compound co-treated with 4-(5-benzo(1,3)dioxol-5-yl-4-pyridin-2-yl-1H-imidazol-2-yl)benzamide] results in decreased expression of RIT1 mRNA (PMID 27188386)
- [NOG protein co-treated with Valproic Acid co-treated with the compound co-treated with 4-(5-benzo(1,3)dioxol-5-yl-4-pyridin-2-yl-1H-imidazol-2-yl)benzamide] results in decreased expression of RMC1 mRNA (PMID 27188386)
- [NOG protein co-treated with Valproic Acid co-treated with the compound co-treated with 4-(5-benzo(1,3)dioxol-5-yl-4-pyridin-2-yl-1H-imidazol-2-yl)benzamide] results in decreased expression of RMP64 mRNA (PMID 27188386)
- [NOG protein co-treated with Valproic Acid co-treated with the compound co-treated with 4-(5-benzo(1,3)dioxol-5-yl-4-pyridin-2-yl-1H-imidazol-2-yl)benzamide] results in decreased expression of RMST mRNA (PMID 27188386)
- [NOG protein co-treated with Valproic Acid co-treated with the compound co-treated with 4-(5-benzo(1,3)dioxol-5-yl-4-pyridin-2-yl-1H-imidazol-2-yl)benzamide] results in decreased expression of RND1 mRNA (PMID 27188386)
- [NOG protein co-treated with Valproic Acid co-treated with the compound co-treated with 4-(5-benzo(1,3)dioxol-5-yl-4-pyridin-2-yl-1H-imidazol-2-yl)benzamide] results in decreased expression of RND2 mRNA (PMID 27188386)
- [NOG protein co-treated with Valproic Acid co-treated with the compound co-treated with 4-(5-benzo(1,3)dioxol-5-yl-4-pyridin-2-yl-1H-imidazol-2-yl)benzamide] results in decreased expression of RNF130 mRNA (PMID 27188386)
- [NOG protein co-treated with Valproic Acid co-treated with the compound co-treated with 4-(5-benzo(1,3)dioxol-5-yl-4-pyridin-2-yl-1H-imidazol-2-yl)benzamide] results in decreased expression of RNF44 mRNA (PMID 27188386)
- [NOG protein co-treated with Valproic Acid co-treated with the compound co-treated with 4-(5-benzo(1,3)dioxol-5-yl-4-pyridin-2-yl-1H-imidazol-2-yl)benzamide] results in decreased expression of RNFT2 mRNA (PMID 27188386)
- [NOG protein co-treated with Valproic Acid co-treated with the compound co-treated with 4-(5-benzo(1,3)dioxol-5-yl-4-pyridin-2-yl-1H-imidazol-2-yl)benzamide] results in decreased expression of RNLS mRNA (PMID 27188386)
- [NOG protein co-treated with Valproic Acid co-treated with the compound co-treated with 4-(5-benzo(1,3)dioxol-5-yl-4-pyridin-2-yl-1H-imidazol-2-yl)benzamide] results in decreased expression of RNPC3 mRNA (PMID 27188386)
- [NOG protein co-treated with Valproic Acid co-treated with the compound co-treated with 4-(5-benzo(1,3)dioxol-5-yl-4-pyridin-2-yl-1H-imidazol-2-yl)benzamide] results in decreased expression of ROM1 mRNA (PMID 27188386)
- [NOG protein co-treated with Valproic Acid co-treated with the compound co-treated with 4-(5-benzo(1,3)dioxol-5-yl-4-pyridin-2-yl-1H-imidazol-2-yl)benzamide] results in decreased expression of RPAIN mRNA (PMID 27188386)
- [NOG protein co-treated with Valproic Acid co-treated with the compound co-treated with 4-(5-benzo(1,3)dioxol-5-yl-4-pyridin-2-yl-1H-imidazol-2-yl)benzamide] results in decreased expression of RPL31 mRNA (PMID 27188386)
- [NOG protein co-treated with Valproic Acid co-treated with the compound co-treated with 4-(5-benzo(1,3)dioxol-5-yl-4-pyridin-2-yl-1H-imidazol-2-yl)benzamide] results in decreased expression of RPL37 mRNA (PMID 27188386)
- [NOG protein co-treated with Valproic Acid co-treated with the compound co-treated with 4-(5-benzo(1,3)dioxol-5-yl-4-pyridin-2-yl-1H-imidazol-2-yl)benzamide] results in decreased expression of RPRD1A mRNA (PMID 27188386)
- [NOG protein co-treated with Valproic Acid co-treated with the compound co-treated with 4-(5-benzo(1,3)dioxol-5-yl-4-pyridin-2-yl-1H-imidazol-2-yl)benzamide] results in decreased expression of RPRD2 mRNA (PMID 27188386)
- [NOG protein co-treated with Valproic Acid co-treated with the compound co-treated with 4-(5-benzo(1,3)dioxol-5-yl-4-pyridin-2-yl-1H-imidazol-2-yl)benzamide] results in decreased expression of RPS15A mRNA (PMID 27188386)
- [NOG protein co-treated with Valproic Acid co-treated with the compound co-treated with 4-(5-benzo(1,3)dioxol-5-yl-4-pyridin-2-yl-1H-imidazol-2-yl)benzamide] results in decreased expression of RPS15 mRNA (PMID 27188386)
- [NOG protein co-treated with Valproic Acid co-treated with the compound co-treated with 4-(5-benzo(1,3)dioxol-5-yl-4-pyridin-2-yl-1H-imidazol-2-yl)benzamide] results in decreased expression of RSF1 mRNA (PMID 27188386)
- [NOG protein co-treated with Valproic Acid co-treated with the compound co-treated with 4-(5-benzo(1,3)dioxol-5-yl-4-pyridin-2-yl-1H-imidazol-2-yl)benzamide] results in decreased expression of RSPO2 mRNA (PMID 27188386)
- [NOG protein co-treated with Valproic Acid co-treated with the compound co-treated with 4-(5-benzo(1,3)dioxol-5-yl-4-pyridin-2-yl-1H-imidazol-2-yl)benzamide] results in decreased expression of RTN1 mRNA (PMID 27188386)
- [NOG protein co-treated with Valproic Acid co-treated with the compound co-treated with 4-(5-benzo(1,3)dioxol-5-yl-4-pyridin-2-yl-1H-imidazol-2-yl)benzamide] results in decreased expression of RTN4RL1 mRNA (PMID 27188386)
- [NOG protein co-treated with Valproic Acid co-treated with the compound co-treated with 4-(5-benzo(1,3)dioxol-5-yl-4-pyridin-2-yl-1H-imidazol-2-yl)benzamide] results in decreased expression of RWDD2A mRNA (PMID 27188386)
- [NOG protein co-treated with Valproic Acid co-treated with the compound co-treated with 4-(5-benzo(1,3)dioxol-5-yl-4-pyridin-2-yl-1H-imidazol-2-yl)benzamide] results in decreased expression of RYR3 mRNA (PMID 27188386)
- [NOG protein co-treated with Valproic Acid co-treated with the compound co-treated with 4-(5-benzo(1,3)dioxol-5-yl-4-pyridin-2-yl-1H-imidazol-2-yl)benzamide] results in decreased expression of S100PBP mRNA (PMID 27188386)
- [NOG protein co-treated with Valproic Acid co-treated with the compound co-treated with 4-(5-benzo(1,3)dioxol-5-yl-4-pyridin-2-yl-1H-imidazol-2-yl)benzamide] results in decreased expression of SALL1 mRNA (PMID 27188386)
- [NOG protein co-treated with Valproic Acid co-treated with the compound co-treated with 4-(5-benzo(1,3)dioxol-5-yl-4-pyridin-2-yl-1H-imidazol-2-yl)benzamide] results in decreased expression of SALL2 mRNA (PMID 27188386)
- [NOG protein co-treated with Valproic Acid co-treated with the compound co-treated with 4-(5-benzo(1,3)dioxol-5-yl-4-pyridin-2-yl-1H-imidazol-2-yl)benzamide] results in decreased expression of SALL3 mRNA (PMID 27188386)
- [NOG protein co-treated with Valproic Acid co-treated with the compound co-treated with 4-(5-benzo(1,3)dioxol-5-yl-4-pyridin-2-yl-1H-imidazol-2-yl)benzamide] results in decreased expression of SALL4 mRNA (PMID 27188386)
- [NOG protein co-treated with Valproic Acid co-treated with the compound co-treated with 4-(5-benzo(1,3)dioxol-5-yl-4-pyridin-2-yl-1H-imidazol-2-yl)benzamide] results in decreased expression of SAT2 mRNA (PMID 27188386)
- [NOG protein co-treated with Valproic Acid co-treated with the compound co-treated with 4-(5-benzo(1,3)dioxol-5-yl-4-pyridin-2-yl-1H-imidazol-2-yl)benzamide] results in decreased expression of SBNO1 mRNA (PMID 27188386)
- [NOG protein co-treated with Valproic Acid co-treated with the compound co-treated with 4-(5-benzo(1,3)dioxol-5-yl-4-pyridin-2-yl-1H-imidazol-2-yl)benzamide] results in decreased expression of SCAF4 mRNA (PMID 27188386)

Compound: dorsomorphin (MeSH C516138)
